N5-Methyl-L-glutamine (cpd02018) in ModelSEED biochemistry

formula C6H12N2O3, charge 0, mass 160.0; SMILES CNC(=O)CC[C@H]([NH3+])C(=O)[O-]; InChIKey ONXPDKGXOOORHB-BYPYZUCNSA-N

Synonyms: (2S)-2-amino-5-(methylamino)-5-oxopentanoate; (2S)-2-amino-5-(methylamino)-5-oxopentanoic acid; (2S)-2-ammonio-5-(methylamino)-5-oxopentanoate; (2S)-2-azaniumyl-5-(methylamino)-5-oxopentanoate; GMA; N(5)-methyl-L-glutamine; N5-methylglutamine; gamma-L-glutamyl methylamide

KEGG C03153; MetaCyc N5-METHYLGLUTAMINE; ChEBI 58200

Formed in:
- ATP + L-Glutamate + Methanamine <=> ADP + Phosphate + H+ + N5-Methyl-L-glutamine (rxn01159, EC 6.3.4.12)
- S-Adenosyl-L-methionine + L-Glutamine <=> S-Adenosyl-homocysteine + H+ + N5-Methyl-L-glutamine (rxn12661)
Consumed in:
- H2O + N5-Methyl-L-glutamine <=> NH3 + N-Methyl-L-glutamate (rxn23236, EC 2.1.1.21)